Pathway figure: TNF-TNFR2 signalling pathway in the immunosuppressive cells
Paper: Biomarkers for Temporomandibular Disorders: Current Status and Future Directions. Abdalwhab Zwiri, et al. Diagnostics (Basel). 2020 May;10(5):303. PMC7277983, F2
Automatic matches of the figure's words to Homo sapiens gene names (unchecked): TNF, TRAF2, RIPK1
Automatic matches of the figure's words to Mus musculus gene names (unchecked): Tnf, Traf2, Ripk1, Apk

Caption: Overview of the TNF-TNFR2 signalling pathway in the immunosuppressive cells. The TNFR2 does not interact with an intracellular DD, while it interacts with complex I that consists of TRAF2 with cIAP1 and cIAP2, and induction of homeostatic signals. The signals travel from complex I either via receptor-interacting serine/threonine-protein kinase 1 (RIPK1) or Etk (a member of the Btk tyrosine kinase family). RIPK1 trigger NF-κB via the IkB kinase (IKK) complex, which results in increasing the transcription of several genes associated positively with cell survival and proliferation. However, the Etk, through the PI3K/Akt pathway, is able to activate both AP1 and MAPK signalling pathways, which activate the promoter of proliferation, survival and other transcription factors. Further, it is associated with enhancing the phosphorylation of signal transducer and activator of transcription 5 (STAT5) that play a crucial role in immunosuppression (Adopted from Al-Hatamleh et al., 2019 []).
